MNXR196557: reaction in the MetaNetX namespace

Reaction: Synechoxanthin + 2 a reduced two electron carrier = 2 Acceptor + 18'-hydroxy-chi,chi-caroten-18-oic acid + H2O
Not balanced or not checked.
Compounds:
- Synechoxanthin (MNXM21955; chebi:209001), C40H44O4, charge 0, SMILES CC1=C(/C=C/C(C)=C/C=C/C(C)=C/C=C/C=C(C)/C=C/C=C(C)/C=C/C2=C(C)C(C)=C(C(=O)O)C=C2)C=CC(C(=O)O)=C1C
- a reduced two electron carrier (MNXM36; metacycM:Donor-H2), H4*, charge 0, SMILES [H][*]([H])([H])[H]
- Acceptor (MNXM8975; keggC:C00028)
- 18'-hydroxy-chi,chi-caroten-18-oic acid (MNXM9722; chebi:176860), C40H46O3, charge 0, SMILES CC1=C(C)C(CO)=CC=C1/C=C/C(C)=C/C=C/C(C)=C/C=C/C=C(C)/C=C/C=C(C)/C=C/C1=CC=C(C(=O)O)C(C)=C1C
- H2O (WATER; mnx:WATER), H2O, charge 0, SMILES [H]O[H]

The same reaction in each source database:
- ModelSEED rxn46217: H2O + 2 Acceptor + 18'-hydroxy-chi,chi-caroten-18-oate = H+ + chi,chi-caroten-18,18'-dioate + 2 Donor-H2
